Organism: Homo sapiens

Regulation collected from pathway and interaction resources:
- FBLIM1 (Filamin-binding LIM protein 1) activates [this gene product] [HINT, SIGNOR; PMID 19074766, 33961781, 24165133]
- PRKCA (Protein kinase C alpha type) activates [this gene product] [HPRD, PhosphoSite, SIGNOR; PMID 12704190, 32444788]
- CAPN3 (Calpain-3) activates [this gene product] [HPRD, Wang; PMID 14506720]
- FILIP1L (Filamin A-interacting protein 1-like) inhibits [this gene product] [SIGNOR; PMID 32444788]
- HIPK3 (Homeodomain-interacting protein kinase 3) acts on [this gene product] [HPRD, PhosphoPoint; PMID 15231748]
- MAP2K4 (Dual specificity mitogen-activated protein kinase kinase 4) acts on [this gene product] [HPRD, Lit-BM-17, PhosphoPoint, Wang; PMID 9006895]
- Signalling regulators without a cited paper, each acts on [this gene product]: AKT1, AKT2 [HPRD, PhosphoSite, iPTMnet]
- AR (Androgen receptor) regulates transcription of [this gene product] [HTRIdb; PMID 20610535]
- Phosphorylation at Ser2233 by AKT2 [HPRD, PhosphoSite]; AKT1 [HPRD, PhosphoSite]
- Phosphorylation at Ser2236 by PRKCA [SIGNOR; PMID 32444788]
- Phosphorylation at Ser2623 by PRKCA [PhosphoSite]
- Phosphorylation at Ser2624 by PRKCA [PhosphoSite]
- Binding partners, no direction known: ABL1 [DOMINO, SPIKE; PMID 17474147]; ADRA1A [HPRD, SPIKE; PMID 15525470, 17145710]; ADRA1B [HPRD, SPIKE; PMID 15525470, 17145710]; ADRA1D [HPRD, SPIKE; PMID 15525470, 17145710]; CRK [DOMINO, SPIKE; PMID 17474147]; [this gene product] [DIP, HINT, IntAct, Lit-BM-17; PMID 15642266, 24469451]; FYN [DOMINO, SPIKE; PMID 17474147]; GRB2 [DOMINO, SPIKE; PMID 17474147]; INPPL1 [HPRD, Lit-BM-17; PMID 11739414]; KCND2 [HPRD, Lit-BM-17; PMID 11102480]; MYOT [HPRD, Lit-BM-17, SPIKE; PMID 11038172, 17145710]; MYOZ1 [HINT, HPRD, Lit-BM-17, SPIKE; PMID 10984498, 11171996, 11842093]; NCK1 [DOMINO, SPIKE; PMID 17474147]; NPHP1 [HPRD, SPIKE; PMID 12006559, 16713569]; PIK3R1 [DOMINO, SPIKE; PMID 17474147]; PLCG1 [DOMINO, InnateDB, SPIKE; PMID 17474147]; SGCD [HINT, HPRD, Lit-BM-17, MPPI, SPIKE; PMID 10629222, 14506720]; SGCG [HINT, HPRD, Lit-BM-17, MPPI, SPIKE; PMID 10629222, 14506720]; TRIM54 [BioGRID, Lit-BM-17; PMID 35098666, 17360532]; WIPI2 [SPIKE; PMID 20562859]; WNK1 [SPIKE; PMID 20936779]; XIRP1 [BioGRID, HINT, Lit-BM-17; PMID 23115302, 16631741]

Intercellular roles and location: intracellular, transmembrane

Target: FLNC
Identifier: Q14315
Protein name: Filamin-C